Protein BTG2 (BTG2, UniProt P78543)

Organism: Homo sapiens

Function
Anti-proliferative protein; the function is mediated by association with deadenylase subunits of the CCR4-NOT complex. Activates mRNA deadenylation in a CNOT6 and CNOT7-dependent manner. In vitro can inhibit deadenylase activity of CNOT7 and CNOT8. Involved in cell cycle regulation. Could be involved in the growth arrest and differentiation of the neuronal precursors (By similarity). Modulates transcription regulation mediated by ESR1. Involved in mitochondrial depolarization and neurite outgrowth.

Regulation
Fibroblast growth factor 1 activates (+) Protein BTG2
Beta-nerve growth factor activates (+) Protein BTG2
Protein BTG2 activates (+) BTG1 - PRMT1
Protein BTG2 activates (+) BTG1 - CAF1
Protein BTG2 inhibits (-) G1/S-specific cyclin-D1
Protein BTG2 activates (+) Homeobox protein Hox-B9
Cellular tumor antigen p53 activates (+) Protein BTG2
Protein BTG2 inhibits (-) CCND1